Fmnl2 (formin-like 2)
Mus musculus, PhosphoSitePlus regulatory sites

Protein type: Cytoskeletal
UniProt: A2APV2

Modified sites with a known effect (1):
- T202 phosphorylation: HSALRYNtLPSRRTL | process: cytoskeletal reorganization | note: spine development | PMID 25456499
